A KEGG ortholog group

[Functional classification]
KEGG Orthology (KO) > Brite Hierarchies > Protein families: genetic information processing > Transcription machinery
Transcription machinery > Eukaryotic type > RNA polymerase II system > Mediator complex > Head

Name of this ortholog: mediator of RNA polymerase II transcription subunit 8
KEGG ortholog K15129
Symbol: MED8

[Genes in model organisms]
Homo sapiens (human): MED8
Mus musculus (house mouse): Med8
Drosophila melanogaster (fruit fly): MED8
Caenorhabditis elegans (nematode): mdt-8
Danio rerio (zebrafish): med8

[Cross-references]
GO: 0001104

[References]
Marr MT 2nd et al. Coactivator cross-talk specifies transcriptional output. Genes Dev 20:1458-69 (2006) doi:10.1101/gad.1418806
